Caudatin mechanisms in alleviating muscle atrophy and menopausal dysfunction
Unveiling the therapeutic potential of caudatin: Structural optimization, pharmacological mechanisms, and therapeutic implications. Guohui Shi, et al. Front Pharmacol. 2025;16(NA). PMC12434130, F5

Caudatin mechanisms in alleviating muscle atrophy and menopausal dysfunction. (Note: (A) In skeletal muscle, caudatin activates Hh and AKT signaling to enhance protein synthesis, while suppressing the ubiquitin-proteasome pathway (decreasing MAFbx/Atrogin-1 and MuRF1). (B) In menopause, caudatin modulates the hypothalamic-pituitary-ovarian axis, normalizes neurotransmitters (5-HT, DA, NE), inhibits MAO-A, and mitigates depressive symptoms, vasomotor instability, and hormonal imbalance)
